Category: adhesion gprotein coupled receptor
Organism: Homo sapiens
Source: HGNC, functional category of intercellular communication
Parent category: matrix adhesion

Members (33):
- ADGRA1, ADGRA2, ADGRA3, ADGRB1, ADGRB2, ADGRB3, ADGRD1, ADGRD2, ADGRE1, ADGRE2, ADGRE3, ADGRE4P, ADGRE5, ADGRF1, ADGRF2P, ADGRF3, ADGRF4, ADGRF5, ADGRG1, ADGRG2, ADGRG3, ADGRG4, ADGRG5, ADGRG6, ADGRG7, ADGRL1, ADGRL2, ADGRL3, ADGRL4, ADGRV1, CELSR1, CELSR2, CELSR3